Reactions and enzymes of one metabolic pathway
- nitrosuccinate lyase (EC 4.3.99.5): 2-nitrobutanedioate = fumarate + nitrite
   note: natural substrates
   ids: MetaCyc RXN-22527; BRENDA BR53380
- L-aspartate N-monooxygenase (nitrosuccinate-forming) (EC 1.14.13.248): L-aspartate + 3 NADPH + 3 H+ + 3 O2 = (2S)-2-nitrobutanedioate + 3 NADP+ + 4 H2O
   note: natural substrates
   ids: MetaCyc RXN-22528; BRENDA BR53337
Gene names in square brackets are Swiss-Prot proteins with that EC number.

Pathway: nitrite biosynthesis (MetaCyc pathway; reactions matched in BKMS-react)